MNXR116737: alpha-D-galacturonate 1-phosphate synthase

Reaction: UDP-alpha-D-galacturonate = 1-phospho-alpha-D-galacturonate
Not balanced or not checked.

The same reaction in each source database:
- MetaCyc RXN-11147 (alpha-D-galacturonate 1-phosphate synthase): UDP-alpha-D-galacturonate => alpha-D-galacturonate 1-phosphate
- ModelSEED rxn21436 (alpha-D-galacturonate 1-phosphate synthase; RXN-11147.c): UDPgalacturonate = D-Galacturonate 1-phosphate
